Caption: Model of the σB signal transduction network. (A) Two independent signaling pathways converge on RsbV anti-anti-σ and RsbW anti-σ, the direct regulators of σB activity. Phosphorylated RsbV (RsbV-P) is the antagonist form in unstressed cells. When activated by the upstream elements shown in panel B, the environmental signaling phosphatase RsbU dephosphorylates RsbV-P, allowing it to bind RsbW and induce the release of σB. (B) In the environmental signaling branch, RsbS and RsbT are paralogs of RsbV and RsbW, respectively. RsbS is the antagonist form in unstressed cells, and RsbRA, RsbRB, RsbRC, and RsbRD are redundant coantagonists that make up a large environmental signaling complex with RsbS. This complex binds the RsbT phosphatase regulator and holds it inactive. Following environmental stress, RsbT phosphorylates RsbRA and RsbS, releasing RsbT to activate the RsbU phosphatase. The RsbX feedback respectively. RsbS is the antagonist form in unstressed cells, and RsbRA, RsbRB, RsbRC, and RsbRD are redundant coantagonists that make up a large environmental signaling complex with RsbS. This complex binds the RsbT phosphatase regulator and holds it inactive. Following environmental stress, RsbT phosphorylates RsbRA and RsbS, releasing RsbT to activate the RsbU phosphatase. The RsbX feedback phosphatase returns the system to its prestress condition. Phosphorylation of RsbRB, RsbRC, and RsbRD is not shown but is thought to resemble that of RsbRA. Here we present evidence that the blue-light receptor protein YtvA is also a constituent of the large environmental signaling complex. (C) Members of the RsbR family share a C-terminal STAS domain (shaded) with the smaller RsbS antagonist but have different N-terminal domains: either a nonheme globin domain thought to be important for signaling (RsbR coantagonist proteins) or a LOV domain with an FMN chromophore that forms a light-dependent photoadduct with LOV-C62 (YtvA blue-light receptor). Residues at conserved positions within the STAS domain are charged (RsbS D26, YtvA E168 and E202) or are phosphorylated by RsbT (RsbS S59, RsbRA T171 and T205).
Paper: The Blue-Light Receptor YtvA Acts in the Environmental Stress Signaling Pathway of Bacillus subtilis. Tatiana A. Gaidenko, et al. J Bacteriol. 2006 Sep;188(17):6387-6395. PMC1595380, F1
Pathway figure: Model of the σB signal transduction network
